Reaction: Met-Leu-p-nitroanilide + H2O = 4-nitroaniline + Met-Leu
Not balanced or not checked.

The same reaction in each source database:
- SABIO-RK: H2O + Met-Leu-p-nitroanilide = 4-Nitroaniline + Met-Leu

Names: bacterial leucyl aminopeptidase
EC numbers: 3.4.11.10 (bacterial leucyl aminopeptidase)
Source identifiers: SABIO-RK 12646
MetaNetX MNXR131419
